Malonyl-CoA biosynthesis in Chlamydia felis (strain Fe/C-56) (Chlamydophila felis)

Class: Lipid metabolism

Sub-pathway: malonyl-CoA from acetyl-CoA
Step 1 of 1: Acetyl-coenzyme A carboxylase carboxyl transferase subunit alpha, gene accA (CF0628), UniProt Q253Y8, EC 2.1.3.15
  N(6)-carboxybiotinyl-L-lysyl-[protein] + acetyl-CoA = N(6)-biotinyl-L-lysyl-[protein] + malonyl-CoA [RHEA:54728]
  Location: Cytoplasm
  Function: Component of the acetyl coenzyme A carboxylase (ACC) complex. First, biotin carboxylase catalyzes the carboxylation of biotin on its carrier protein (BCCP) and then the CO(2) group is transferred by the carboxyltransferase to acetyl-CoA to form malonyl-CoA.
  Evidence for the pathway: by sequence model
